Caption: The pathway depicted summarizes the general criteria used by our HMP for admission which was built on literature review and experience. The red flag criteria represent significant markers for poor performance as an outpatient. HMP starts with discharge planning and provides important data for us to understand patient status. Presence of “Red Flags” can trigger early assessment and admission to the ICU which is a key step in stabilizing patients and determining if intervention is necessary to mitigate overall risk. Interventions can be catheter based or surgical and will hopefully rescue the patient and return them to a low risk profile. APC, aortopulmonary collateral; ASD, atrial septal defect; EMR, electronic medical record; HMP, home monitoring program; ICU, intensive care unit; PA, pulmonary artery; sats​​, saturation
Paper: Single ventricle care: challenges, successes and the future in a single center program. Srujan Ganta, et al. Transl Pediatr. 2025 Sep 26;14(9). PMC12552168, F6
Pathway figure: Pathway depicted summarizes the general criteria used by our HMP for admission which was built on literature review and experience
